Curated chemical-gene interactions, Comparative Toxicogenomics Database
Organism: Homo sapiens

Effects on cell and tissue processes:
- the compound results in increased cell population proliferation, in Blood Platelets (PMID 28324272, 28943563, 28978885)
- the compound results in increased cell population proliferation, in Leukocytes (PMID 28324272)
- the compound results in increased cell population proliferation, in Erythrocytes (PMID 28324272)

Compound: lusutrombopag (MeSH C000611387)
